miRNA-223 may be an anticancer gene in NSCLC through the PI3K/AKT pathway by targeting EGFR
miRNA-223 is an anticancer gene in human non-small cell lung cancer through the PI3K/AKT pathway by targeting EGFR. Hui-Ping Ma, et al. Oncol Rep. 2019 Mar;41(3):1549-1559. PMC6365711, F10

miRNA-223 may be an anticancer gene in NSCLC through the PI3K/AKT pathway by targeting EGFR. NSCLC, non-small cell lung cancer; EGFR, epidermal growth factor receptor.

Text mining of the figure suggests these Homo sapiens genes: EGFR, CCND1, BAX
